MNXR130423: unspecific monooxygenase

Reaction: hexadecanoate + O2 + NADPH = Hydroxylated palmitic acid + NADP(+) + H2O
Not balanced or not checked.
Compounds:
- hexadecanoate (MNXM108; chebi:7896), C16H31O2, charge -1, SMILES CCCCCCCCCCCCCCCC(=O)[O-]
- O2 (MNXM735438; chebi:15379), O2, charge 0, SMILES O=O
- NADPH (MNXM738702; chebi:57783), C21H26N7O17P3, charge -4, SMILES NC(=O)C1=CN([C@@H]2O[C@H](COP(=O)([O-])OP(=O)([O-])OC[C@H]3O[C@@H](N4C=NC5=C4N=CN=C5N)[C@H](OP(=O)([O-])[O-])[C@@H]3O)[C@@H](O)[C@H]2O)C=CC1
- Hydroxylated palmitic acid (MNXM167963; sabiorkM:26415)
- NADP(+) (MNXM5; chebi:58349), C21H25N7O17P3, charge -3, SMILES NC(=O)C1=CC=C[N+]([C@@H]2O[C@H](COP(=O)([O-])OP(=O)([O-])OC[C@H]3O[C@@H](N4C=NC5=C4N=CN=C5N)[C@H](OP(=O)([O-])[O-])[C@@H]3O)[C@@H](O)[C@H]2O)=C1
- H2O (WATER; mnx:WATER), H2O, charge 0, SMILES [H]O[H]
EC numbers: 1.14.14.1 (unspecific monooxygenase)

The same reaction in each source database:
- SABIO-RK 11336: H+ + NADPH + O2 + Palmitate = H2O + NADP+ + Hydroxylated palmitic acid
